# D-Threose
KEGG compound C06463
Also called: D-threo-Tetrose

Properties
- Formula: C4H8O4
- Exact mass: 120.0423
- Mol weight: 120.10

Classification
- Compounds with biological roles > Carbohydrates > Monosaccharides > Aldoses

Cross-references
- CAS: 95-43-2
- PubChem: 8695
- ChEBI: 182524 28587
- J-GLOBAL: J13.557G
